Peptidoglycan biosynthesis in Rickettsia akari (strain Hartford)

Class: Cell wall biogenesis

Member: D-alanine--D-alanine ligase, gene ddl (A1C_01810), UniProt A8GMP8, EC 6.3.2.4
  2 D-alanine + ATP = D-alanyl-D-alanine + ADP + phosphate + H(+) [RHEA:11224]
  Cofactors: Mg(2+), Mn(2+)
  Location: Cytoplasm
  Evidence for the pathway: by sequence model
Member: Phospho-N-acetylmuramoyl-pentapeptide-transferase, gene mraY (A1C_04660), UniProt A8GP69, EC 2.7.8.13
  UDP-N-acetyl-alpha-D-muramoyl-L-alanyl-gamma-D-glutamyl-meso-2,6-diaminopimeloyl-D-alanyl-D-alanine + di-trans,octa-cis-undecaprenyl phosphate = di-trans,octa-cis-undecaprenyl diphospho-N-acetyl-alpha-D-muramoyl-L-alanyl-D-glutamyl-meso-2,6-diaminopimeloyl-D-alanyl-D-alanine + UMP [RHEA:28386]
  Cofactors: Mg(2+)
  Location: Cell inner membrane; Multi-pass membrane protein
  Evidence for the pathway: by sequence model
Member: UDP-N-acetylglucosamine 1-carboxyvinyltransferase, gene murA (A1C_04505), UniProt A8GP46, EC 2.5.1.7
  phosphoenolpyruvate + UDP-N-acetyl-alpha-D-glucosamine = UDP-N-acetyl-3-O-(1-carboxyvinyl)-alpha-D-glucosamine + phosphate [RHEA:18681]
  Location: Cytoplasm
  Evidence for the pathway: by sequence model
Member: UDP-N-acetylenolpyruvoylglucosamine reductase, gene murB (A1C_01805), UniProt A8GMP7, EC 1.3.1.98
  UDP-N-acetyl-alpha-D-muramate + NADP(+) = UDP-N-acetyl-3-O-(1-carboxyvinyl)-alpha-D-glucosamine + NADPH + H(+) [RHEA:12248]
  Cofactors: FAD
  Location: Cytoplasm
  Evidence for the pathway: by sequence model
Member: UDP-N-acetylmuramate--L-alanine ligase, gene murC (A1C_01800), UniProt A8GMP6, EC 6.3.2.8
  UDP-N-acetyl-alpha-D-muramate + L-alanine + ATP = UDP-N-acetyl-alpha-D-muramoyl-L-alanine + ADP + phosphate + H(+) [RHEA:23372]
  Location: Cytoplasm
  Evidence for the pathway: by sequence model
Member: UDP-N-acetylglucosamine--N-acetylmuramyl-(pentapeptide) pyrophosphoryl-undecaprenol N-acetylglucosamine transferase, gene murG (A1C_03060), UniProt A8GNC7, EC 2.4.1.227
  di-trans,octa-cis-undecaprenyl diphospho-N-acetyl-alpha-D-muramoyl-L-alanyl-D-glutamyl-meso-2,6-diaminopimeloyl-D-alanyl-D-alanine + UDP-N-acetyl-alpha-D-glucosamine = di-trans,octa-cis-undecaprenyl diphospho-[N-acetyl-alpha-D-glucosaminyl-(1->4)]-N-acetyl-alpha-D-muramoyl-L-alanyl-D-glutamyl-meso-2,6-diaminopimeloyl-D-alanyl-D-alanine + UDP + H(+) [RHEA:31227]
  Location: Cell inner membrane; Peripheral membrane protein; Cytoplasmic side
  Function: Cell wall formation. Catalyzes the transfer of a GlcNAc subunit on undecaprenyl-pyrophosphoryl-MurNAc-pentapeptide (lipid intermediate I) to form undecaprenyl-pyrophosphoryl-MurNAc-(pentapeptide)GlcNAc (lipid intermediate II).
  Evidence for the pathway: by sequence model
